Trypanothione biosynthetic pathway and redox balance in trypanosomatids
Polyamine Metabolism for Drug Intervention in Trypanosomatids. Yolanda Pérez-Pertejo, et al. Pathogens. 2024 Jan;13(1). PMC10820115, F6

Trypanothione biosynthetic pathway and redox balance in trypanosomatids. Reduced trypanothione is a complex formed by two molecules of reduced glutathione bridged by their glycine residues with spermidine. Trypanothione can be oxidized by ROS to the oxidized form, establishing a sulfur redox balance enzymatically controlled by trypanothione reductase. The singularity of this ROS scavenger in trypanosomatids is an interesting druggable target for drug intervention in trypanosomatids. Abbreviations of the enzymes and transporters and their corresponding EC numbers are given in alphabetic order: γGCS, γ-glutamylcysteine synthetase (EC 6.3.2.2); GS, glutathione synthase (EC 6.3.2.3); GSS, glutathionyl spermidine synthetase (EC 6.3.1.8); TryR, trypanothione reductase (EC 1.8.1.12); TryS, trypanothione synthase (EC 6.3.1.9). Abbreviations for the metabolites are also given in alphabetic order: γGC, γ-glutamylcysteine; Gsp, glutathionylspermidine; GSH, reduced glutathione; ROS, reactive oxygen species; T(SH)2, reduced trypanothione; TS2, oxidized trypanothione

Automatic matches of the figure's words to Homo sapiens gene names (unchecked): GSS, PRNP, GNAS, GSM1, THNSL2, TSHZ2, TCF23, DECR1
